An enzyme

This enzyme is Deleted entry.
EC 2.7.7.55
Class: Transferases > Transferring phosphorus-containing groups > Nucleotidyltransferases

## Comment
- Deleted entry: anthranilate adenylyltransferase. The activity is part of EC 6.3.2.40, cyclopeptine synthase.

## History
- EC 2.7.7.55 created 1989, deleted 2013
